MNXR187612: reaction in the MetaNetX namespace

Reaction: Trans-Delta2-meromycolyl-ACP-46-and-up (MNXM744197) + H2O (WATER) = 3-OH-Meromycolyl-ACP-46-and-up (MNXM744249)
Mass and charge balanced.
Compounds:
- Trans-Delta2-meromycolyl-ACP-46-and-up (MNXM744197; seedM:cpd36262), C60H113N3O9PS*3, charge 0, SMILES [*]CCCCCCCCCCCCCCCCCCCCCCCCCCCCCCCCCCCCCCCCCCC/C=C/C(=O)SCCNC(=O)CCNC(=O)[C@H](O)C(C)(C)COP(=O)([O-])OC[C@H]([NH2+][*])C([*])=O
- H2O (WATER; mnx:WATER), H2O, charge 0, SMILES [H]O[H]
- 3-OH-Meromycolyl-ACP-46-and-up (MNXM744249; seedM:cpd36517), C60H115N3O10PS*3, charge 0, SMILES [*]CCCCCCCCCCCCCCCCCCCCCCCCCCCCCCCCCCCCCCCCCCC[C@@H](O)CC(=O)SCCNC(=O)CCNC(=O)[C@H](O)C(C)(C)COP(=O)([O-])OC[C@H]([NH2+][*])C([*])=O

The same reaction in each source database:
- ModelSEED rxn47747: 3-OH-Meromycolyl-ACP-46-and-up = H2O + Trans-Delta2-meromycolyl-ACP-46-and-up
